EC 1.13.11.45, linoleate 11-lipoxygenase (SABIO-RK enzyme)
Other names: linoleate:oxygen 11S-oxidoreductase; linoleate dioxygenase, manganese lipoxygenase
Class: Oxidoreductases > Acting on single donors with incorporation of molecular oxygen > With incorporation of two atoms of oxygen

Reactions measured:
- O2 + Linoleate <-> (9Z,12Z)-(11S)-11-Hydroperoxyoctadeca-9,12-dienoate
- O2 + alpha-Linolenate <-> (13R)-HPOTrE
- O2 + Linoleate <-> (9Z,11E)-(13R)-13-Hydroperoxyoctadeca-9,11-dienoate
- (9Z,12Z)-(11S)-11-Hydroperoxyoctadeca-9,12-dienoate <-> (9Z,11E)-(13R)-13-Hydroperoxyoctadeca-9,11-dienoate